Cabp7 (MGI:MGI:2183437)
Organism: Mus musculus
Type: Gene Ontology causal activity model

Annotated activities:
- Cabp7 has no recorded biological process [GO_REF:0000015]
Other statements:
- Cabp7 (located in trans-Golgi network membrane) [PMID 19338761]